Pathway figure: Pancreatic Beta Cell G-Protein Coupled Receptors and Second Messenger Interactions: A Systems Biology Computational Analysis
Paper: Pancreatic Beta Cell G-Protein Coupled Receptors and Second Messenger Interactions: A Systems Biology Computational Analysis. Leonid E. Fridlyand, et al. PLoS One. 2016;11(5):e0152869. PMC4854486, Fig 1
Candidate Homo sapiens genes, from OCR of the figure and alias matching: NALCN, GIPR, GIP

Caption: Glucose enters the cell through its glucose transporter, and is phosphorylated and metabolized in the mitochondrion as well free fatty acids (FFA). Glucose and FFA metabolism leads to an increase in the ATP/ADP ratio, closure of the ATP-sensitive potassium (KATP) channels leading to plasma membrane (PM) depolarization that increase a calcium influx through the voltage-gated calcium channels and an increase in cytoplasmic Ca2+. Other transmembrane channels can also regulate PM potential: K+Kr is the voltage gated K+ channel, SOC is the store operating channels, Nab is the Na+ background current, NALCN is the specific nonselective cation channel that can be modulated by acetylcholine through activation of M3 muscarinic receptors (M3R). Increase in cytoplasmic Ca2+ leads to the activation of several calcium dependent enzymes including adenylyl cyclase (AC) and phospholipase C (PLC). Phosphoinositides pathway: phosphatidylinositol-4-phosphate (P4P) is synthesized from phosphatidylinositol (PI) by phosphatidylinositol 4-kinases and its synthesis activates by PKC and Ca2+. Phosphotidylinositol-4,5-bisphosphate (PIP2) in turn is primarily formed from P4P by phosphatidylinositol-4-phosphate 5-kinase I. cAMP pathway: Ca2+/CaM is Ca2+-bound calmodulin, Synthesis and degradation of cAMP are catalyzed by adenylyl cyclase and phosphodiesterase (PDE), respectively. ACc is the soluble AC, ACP is the G-protein controlled AC on plasmalemma that can be activated by stimulatory Gαs type G-protein and Ca2+/CaM and deactivated by inhibitory Gi/o type G-protein. PDE activity can be enhanced by Ca2+/CaM, cAMP activates protein kinase A (PKA) and exchange protein (Epac). The incretins glucagon-like peptide-1 (GLP-1) and glucose-dependent insulinotropic polypeptide (GIP) bind to their respective receptors (GLP-1R and GIPR), activate ACP and increase intracellular levels of cAMP. Endogenous catecholamines adrenaline (epinephrine) and noradrenaline (norepinephrine) bound with G-protein-coupled α2A-adrenergic receptors (AdR) on plasma membrane and inhibit ACP. Phospholipase C (PLC) pathway. PLCC is the cytoplasmic calcium activated PLC and PLCP is plasma membrane bound PLC that can be activated by Gq type G-protein. Acetylcholine and FFA can bind to their respective receptors (M3R and FFAR1/GPR40) expressed at the cell surface and trigger a Gaq-mediated activation of PLCP. PLCC and PLCP generate inositol-3-phosphate (IP3) and diacylglycerol (DAG) by hydrolyzing membrane PIP2. DAG activates protein kinase C (PKC). Endoplasmic reticulum (ER): SERCA is the endoplasmic reticulum Ca2+ATPase, IP3R is the IP3 receptor; that can be activated by IP3 and PKA. Solid lines indicate fluxes, and dashed lines indicate inhibitory or stimulatory influences on currents or fluxes.
